Organism: Escherichia coli K-12
Assembly: Heterotetramer

Components:
1. uvrA (UvrABC system protein A, UniProt P0A698), 2 copies
2. uvrB (UvrABC system protein B, UniProt P0A8F8), 2 copies

Evidence: physical interaction evidence used in manual assertion (ECO:0000353); intact:EBI-15528674
References: PMID 2546148, PMID 33477956

Complex: UvrAB DNA damage sensor complex
Complex Portal accession: CPX-2151
Also called: UvrAB DNA damage recognition complex; UvrAB nucleotide-excision repair, preincision complex; UvrA-UvrB complex; UvrA-UvrB heterotetramer

Part of the UvrABC repair system that catalyzes the recognition and processing of DNA lesions. It scans the DNA for abnormalities. Upon binding of the UvrAB complex to a putative damaged site, the DNA wraps around one of the uvrB subunits. uvrB then probes one DNA strand for the presence of a lesion. If a lesion is found the UvrA subunits dissociate and the UvrB-DNA preincision complex (CPX-2152) is formed. This complex is subsequently bound by uvrC (P0A8G0) and one of the uvrB monomers is released (CPX-2153). If no lesion is found, the DNA wraps around the other uvrB subunit that will check the other stand for damage. ATP hydrolysis may initiate dissociation of uvrB from the DNA, possibly because no lesion is found. The recruitment process of the uvrAB complex to the DNA remains unknown. A uvrA dimer exists in vitro but it is uncertain if it also exists in vivo as uvrA is sequestered to the DNA by Mfd (CPX-2155).

Properties: The uvrA surface that binds DNA may interconvert between a relatively open shaped dimer compatible with the widely varying conformations of damaged DNA to a closed groove that appears solely compatible with native DNA. The C-terminal end of uvrB is crucial for dimer stability but not for DNA binding. DNA wrapping around the uvrB subunit is dependent on ATP binding by uvrB and probably causes local melting of the DNA helix, facilitating insertion of a uvrB beta-hairpin between the DNA strands.

Gene Ontology: nucleotide-excision repair, DNA damage recognition (GO:0000715); ATP binding (GO:0005524); ATPase activity (GO:0016887); excinuclease repair complex (GO:0009380); damaged DNA binding (GO:0003684); nucleotide-excision repair (GO:0006289)